DCTN1 mutaion
KEGG variant 1639v1, Homo sapiens
Type: Loss of function
Gene: DCTN1  dynactin subunit 1 isoform 1

Variations:
- mutations; OmimVar: 601143

Networks:
- Amyotrophic lateral sclerosis (nt06464)
- Pathways of neurodegeneration (nt06466)
- Regulation of kinetochore-microtubule interactions (nt06515)
- Cytoskeleton in neurons (nt06541)

Diseases:
- Amyotrophic lateral sclerosis (ALS) (H00058)
- Distal hereditary motor neuropathies (H00856)
- Perry syndrome (H00879)

References:
- Stockmann M et al. The dynactin p150 subunit: cell biology studies of sequence changes found in ALS/MND and Parkinsonian syndromes. J Neural Transm (Vienna) 120:785-98 (2013) doi:10.1007/s00702-012-0910-z
- Levy JR et al. A motor neuron disease-associated mutation in p150Glued perturbs dynactin function and induces protein aggregation. J Cell Biol 172:733-45 (2006) doi:10.1083/jcb.200511068
- Puls I et al. Mutant dynactin in motor neuron disease. Nat Genet 33:455-6 (2003) doi:10.1038/ng1123
